Phospholipid metabolism in Glaesserella parasuis serovar 5 (strain SH0165) (Haemophilus parasuis)

Class: Lipid metabolism

Member: Glycerol-3-phosphate acyltransferase, gene plsY (HAPS_1517), UniProt B8F6X1, EC 2.3.1.275
  an acyl phosphate + sn-glycerol 3-phosphate = a 1-acyl-sn-glycero-3-phosphate + phosphate [RHEA:34075]
  Location: Cell inner membrane; Multi-pass membrane protein
  Function: Catalyzes the transfer of an acyl group from acyl-phosphate (acyl-PO(4)) to glycerol-3-phosphate (G3P) to form lysophosphatidic acid (LPA). This enzyme utilizes acyl-phosphate as fatty acyl donor, but not acyl-CoA or acyl-ACP.
  Evidence for the pathway: by sequence model
